# TRIM4 (tripartite motif containing 4)

Organism: Homo sapiens
Source: UbiBrowser, known E3 ligase substrates

E3 family: RING

Substrates (2):
- TRPM8 (transient receptor potential cation channel subfamily M member 8): TRIM4 interacts with TRPM8 and regulates its channel function through K423-mediated ubiquitination; PMID 33037615
- RIGI (RNA sensor RIG-I): However, subsequent studies have reported that Riplet, MEX3C, and TRIM4 ubiquitin ligases are also involved in K63-linked polyubiquitination and the activation of RIG-I; PMID 29354136
